Cacna1s (MGI:MGI:88294)
GO-CAM causal activity model. Organism: Mus musculus.

Annotated activities:
- Cacna1s acts causally upstream of or within skeletal muscle tissue development [PMID 14300096]
- Cacna1s acts causally upstream of or within muscle contraction [PMID 8143864]
- Cacna1s acts causally upstream of or within extraocular skeletal muscle development [PMID 14618389]
- Cacna1s acts causally upstream of or within endoplasmic reticulum organization [PMID 5041196]
- Cacna1s acts causally upstream of or within skeletal muscle fiber development [PMID 8143864]
- Cacna1s acts causally upstream of or within skeletal muscle adaptation [PMID 2419767]
- Cacna1s acts causally upstream of or within striated muscle contraction [PMID 1281468]
- Cacna1s acts causally upstream of or within neuromuscular junction development [PMID 6692972]
- Cacna1s acts causally upstream of or within calcium ion transport [PMID 1663002]
- Cacna1s acts causally upstream of or within myoblast fusion [PMID 10949052]
- Cacna1s acts causally upstream of or within skeletal system development [PMID 6501560]
- Cacna1s acts causally upstream of or within muscle cell development [PMID 5041196]
- Cacna1s has voltage-gated calcium channel activity [PMID 9929471]
Other statements:
- Cacna1s (located in T-tubule (part of diaphragm; part of cell of skeletal muscle)) [PMID 10444070]
- Cacna1s (located in T-tubule) [PMID 26078055]
- Cacna1s (located in T-tubule) [PMID 8943043]
- Cacna1s (located in sarcoplasmic reticulum) [PMID 8943043]